MNXR197282: reaction in the MetaNetX namespace

Reaction: N-(acetyl)-sphing-4-enine (MNXM1107513) + H2O (WATER) = sphing-4-enine (MNXM1364421) + acetate (MNXM26)
Mass and charge balanced.

The same reaction in each source database:
- Rhea 58484: N-(acetyl)-sphing-4-enine + H2O = sphing-4-enine + acetate
